Pathway figure: Pseudomonas aeruginosa PAO1
Paper: A comprehensive review of the pathogenic mechanisms of Pseudomonas aeruginosa: synergistic effects of virulence factors, quorum sensing, and biofilm formation. Xindan Zhang, et al. Front Microbiol. 2025;16(NA). PMC12318989, F2

Caption: Pseudomonas aeruginosa PAO1. Summary of the Gac/Rsm signaling cascade pathway and regulatory phenotypes in P. aeruginosa PAO1
